SynGO synapse annotation of Efnb2
GO-CAM causal activity model. Organism: Rattus norvegicus.
Rationale: Fig 3 shows that in confocal images of rat cultured neurons antibody-stained ephrinB2 colocalizes with antibody-stained vGlut1. 22/6/2017 Pim - Authors go great length showing presynaptic localization (Fig.3) and show that presynapse-selective KD of the protein interferes with synapse formation. - TM localization is not shown in this paper. However, the protein has TM domains ans in known to localize to the plasma membrane (see Additional literature), and mediates responses to its postsynaptic ligand (EphB2) expressed on HEK cells (this paper). Based on these observation I approve to IC the term not literally shown in the paper.. Experimental description: Primary dissociated cortical neurons were prepared from embryonic day 17 (E17) to E18 rats

Annotated activities:
1. activity of Efnb2 [cell-based assay, confocal microscopy, immunodetection assay: PMID 19915143]
   occurs in: presynaptic membrane (part of glutamatergic synapse (part of neocortex)) [PMID 19915143]

Gene products: Efnb2